Curated chemical-gene interactions, Comparative Toxicogenomics Database (part 8 of 20)
Organism: Homo sapiens

- the compound promotes the reaction [RORA protein binds to HDAC9 gene] (PMID 28238834)
- the compound promotes the reaction [RORA protein binds to HDC gene] (PMID 28238834)
- the compound promotes the reaction [RORA protein binds to HDGFL1 gene] (PMID 28238834)
- the compound promotes the reaction [RORA protein binds to HDGFL3 gene] (PMID 28238834)
- the compound promotes the reaction [RORA protein binds to HDHD2 gene] (PMID 28238834)
- the compound promotes the reaction [RORA protein binds to HDLBP gene] (PMID 28238834)
- the compound promotes the reaction [RORA protein binds to HEATR1 gene] (PMID 28238834)
- the compound promotes the reaction [RORA protein binds to HEATR6 gene] (PMID 28238834)
- the compound promotes the reaction [RORA protein binds to HEBP1 gene] (PMID 28238834)
- the compound promotes the reaction [RORA protein binds to HECTD3 gene] (PMID 28238834)
- the compound promotes the reaction [RORA protein binds to HECW2 gene] (PMID 28238834)
- the compound promotes the reaction [RORA protein binds to HEG1 gene] (PMID 28238834)
- the compound promotes the reaction [RORA protein binds to HELT gene] (PMID 28238834)
- the compound promotes the reaction [RORA protein binds to HEPH gene] (PMID 28238834)
- the compound promotes the reaction [RORA protein binds to HEPHL1 gene] (PMID 28238834)
- the compound promotes the reaction [RORA protein binds to HERC1 gene] (PMID 28238834)
- the compound promotes the reaction [RORA protein binds to HERC2 gene] (PMID 28238834)
- the compound promotes the reaction [RORA protein binds to HERC5 gene] (PMID 28238834)
- the compound promotes the reaction [RORA protein binds to HERC6 gene] (PMID 28238834)
- the compound promotes the reaction [RORA protein binds to HERPUD2 gene] (PMID 28238834)
- the compound promotes the reaction [RORA protein binds to HES2 gene] (PMID 28238834)
- the compound promotes the reaction [RORA protein binds to HES7 gene] (PMID 28238834)
- the compound promotes the reaction [RORA protein binds to HESX1 gene] (PMID 28238834)
- the compound promotes the reaction [RORA protein binds to HEXA gene] (PMID 28238834)
- the compound promotes the reaction [RORA protein binds to HEXIM1 gene] (PMID 28238834)
- the compound promotes the reaction [RORA protein binds to HEXIM2 gene] (PMID 28238834)
- the compound promotes the reaction [RORA protein binds to HEY1 gene] (PMID 28238834)
- the compound promotes the reaction [RORA protein binds to HEY2 gene] (PMID 28238834)
- the compound promotes the reaction [RORA protein binds to HEYL gene] (PMID 28238834)
- the compound promotes the reaction [RORA protein binds to HFE gene] (PMID 28238834)
- the compound promotes the reaction [RORA protein binds to HFM1 gene] (PMID 28238834)
- the compound promotes the reaction [RORA protein binds to HGD gene] (PMID 28238834)
- the compound promotes the reaction [RORA protein binds to HGSNAT gene] (PMID 28238834)
- the compound promotes the reaction [RORA protein binds to HHCM gene] (PMID 28238834)
- the compound promotes the reaction [RORA protein binds to HHEX gene] (PMID 28238834)
- the compound promotes the reaction [RORA protein binds to HHLA2 gene] (PMID 28238834)
- the compound promotes the reaction [RORA protein binds to HIC2 gene] (PMID 28238834)
- the compound promotes the reaction [RORA protein binds to HIF1A gene] (PMID 28238834)
- the compound promotes the reaction [RORA protein binds to HIF1AN gene] (PMID 28238834)
- the compound promotes the reaction [RORA protein binds to HINFP gene] (PMID 28238834)
- the compound promotes the reaction [RORA protein binds to HINT1 gene] (PMID 28238834)
- the compound promotes the reaction [RORA protein binds to HIP1 gene] (PMID 28238834)
- the compound promotes the reaction [RORA protein binds to HIPK1 gene] (PMID 28238834)
- the compound promotes the reaction [RORA protein binds to HIPK2 gene] (PMID 28238834)
- the compound promotes the reaction [RORA protein binds to HIPK3 gene] (PMID 28238834)
- the compound promotes the reaction [RORA protein binds to HIPK4 gene] (PMID 28238834)
- the compound promotes the reaction [RORA protein binds to HIVEP1 gene] (PMID 28238834)
- the compound promotes the reaction [RORA protein binds to HIVEP2 gene] (PMID 28238834)
- the compound promotes the reaction [RORA protein binds to HIVEP3 gene] (PMID 28238834)
- the compound promotes the reaction [RORA protein binds to HK1 gene] (PMID 28238834)
- the compound promotes the reaction [RORA protein binds to HK2 gene] (PMID 28238834)
- the compound promotes the reaction [RORA protein binds to HK3 gene] (PMID 28238834)
- the compound promotes the reaction [RORA protein binds to HKDC1 gene] (PMID 28238834)
- the compound promotes the reaction [RORA protein binds to HLA-DMA gene] (PMID 28238834)
- the compound promotes the reaction [RORA protein binds to HLA-DPA1 gene] (PMID 28238834)
- the compound promotes the reaction [RORA protein binds to HLA-DPB1 gene] (PMID 28238834)
- the compound promotes the reaction [RORA protein binds to HLA-DQA2 gene] (PMID 28238834)
- the compound promotes the reaction [RORA protein binds to HLA-DQB2 gene] (PMID 28238834)
- the compound promotes the reaction [RORA protein binds to HLA-DRA gene] (PMID 28238834)
- the compound promotes the reaction [RORA protein binds to HLCS gene] (PMID 28238834)
- the compound promotes the reaction [RORA protein binds to HLF gene] (PMID 28238834)
- the compound promotes the reaction [RORA protein binds to HLTF gene] (PMID 28238834)
- the compound promotes the reaction [RORA protein binds to HLX1 gene] (PMID 28238834)
- the compound promotes the reaction [RORA protein binds to HMBOX1 gene] (PMID 28238834)
- the compound promotes the reaction [RORA protein binds to HMBS gene] (PMID 28238834)
- the compound promotes the reaction [RORA protein binds to HMCN1 gene] (PMID 28238834)
- the compound promotes the reaction [RORA protein binds to HMGA1 gene] (PMID 28238834)
- the compound promotes the reaction [RORA protein binds to HMGB1 gene] (PMID 28238834)
- the compound promotes the reaction [RORA protein binds to HMGB4 gene] (PMID 28238834)
- the compound promotes the reaction [RORA protein binds to HMGCL gene] (PMID 28238834)
- the compound promotes the reaction [RORA protein binds to HMGCS1 gene] (PMID 28238834)
- the compound promotes the reaction [RORA protein binds to HMGN2 gene] (PMID 28238834)
- the compound promotes the reaction [RORA protein binds to HMGN5 gene] (PMID 28238834)
- the compound promotes the reaction [RORA protein binds to HMGXB4 gene] (PMID 28238834)
- the compound promotes the reaction [RORA protein binds to HMHB1 gene] (PMID 28238834)
- the compound promotes the reaction [RORA protein binds to HMOX1 gene] (PMID 28238834)
- the compound promotes the reaction [RORA protein binds to HMP19 gene] (PMID 28238834)
- the compound promotes the reaction [RORA protein binds to HNF1B gene] (PMID 28238834)
- the compound promotes the reaction [RORA protein binds to HNF4A gene] (PMID 28238834)
- the compound promotes the reaction [RORA protein binds to HNMT gene] (PMID 28238834)
- the compound promotes the reaction [RORA protein binds to HNRNPA3P1 gene] (PMID 28238834)
- the compound promotes the reaction [RORA protein binds to HNRNPCL1 gene] (PMID 28238834)
- the compound promotes the reaction [RORA protein binds to HNRNPD gene] (PMID 28238834)
- the compound promotes the reaction [RORA protein binds to HNRNPDL gene] (PMID 28238834)
- the compound promotes the reaction [RORA protein binds to HNRNPF gene] (PMID 28238834)
- the compound promotes the reaction [RORA protein binds to HNRNPK gene] (PMID 28238834)
- the compound promotes the reaction [RORA protein binds to HNRNPR gene] (PMID 28238834)
- the compound promotes the reaction [RORA protein binds to HNRNPUL1 gene] (PMID 28238834)
- the compound promotes the reaction [RORA protein binds to HOMER1 gene] (PMID 28238834)
- the compound promotes the reaction [RORA protein binds to HOMER2 gene] (PMID 28238834)
- the compound promotes the reaction [RORA protein binds to HOOK1 gene] (PMID 28238834)
- the compound promotes the reaction [RORA protein binds to HOOK2 gene] (PMID 28238834)
- the compound promotes the reaction [RORA protein binds to HOP gene] (PMID 28238834)
- the compound promotes the reaction [RORA protein binds to HOXA11 gene] (PMID 28238834)
- the compound promotes the reaction [RORA protein binds to HOXA2 gene] (PMID 28238834)
- the compound promotes the reaction [RORA protein binds to HOXA3 gene] (PMID 28238834)
- the compound promotes the reaction [RORA protein binds to HOXA4 gene] (PMID 28238834)
- the compound promotes the reaction [RORA protein binds to HOXB1 gene] (PMID 28238834)
- the compound promotes the reaction [RORA protein binds to HOXB13 gene] (PMID 28238834)
- the compound promotes the reaction [RORA protein binds to HOXB5 gene] (PMID 28238834)
- the compound promotes the reaction [RORA protein binds to HOXB6 gene] (PMID 28238834)
- the compound promotes the reaction [RORA protein binds to HOXC10 gene] (PMID 28238834)
- the compound promotes the reaction [RORA protein binds to HOXC13 gene] (PMID 28238834)
- the compound promotes the reaction [RORA protein binds to HOXD1 gene] (PMID 28238834)
- the compound promotes the reaction [RORA protein binds to HOXD12 gene] (PMID 28238834)
- the compound promotes the reaction [RORA protein binds to HOXD13 gene] (PMID 28238834)
- the compound promotes the reaction [RORA protein binds to HOXD3 gene] (PMID 28238834)
- the compound promotes the reaction [RORA protein binds to HOXD4 gene] (PMID 28238834)
- the compound promotes the reaction [RORA protein binds to HP gene] (PMID 28238834)
- the compound promotes the reaction [RORA protein binds to HPCA gene] (PMID 28238834)
- the compound promotes the reaction [RORA protein binds to HPCAL4 gene] (PMID 28238834)
- the compound promotes the reaction [RORA protein binds to HPD gene] (PMID 28238834)
- the compound promotes the reaction [RORA protein binds to HPR gene] (PMID 28238834)
- the compound promotes the reaction [RORA protein binds to HPS1 gene] (PMID 28238834)
- the compound promotes the reaction [RORA protein binds to HPS3 gene] (PMID 28238834)
- the compound promotes the reaction [RORA protein binds to HPS4 gene] (PMID 28238834)
- the compound promotes the reaction [RORA protein binds to HRES1 gene] (PMID 28238834)
- the compound promotes the reaction [RORA protein binds to HRG gene] (PMID 28238834)
- the compound promotes the reaction [RORA protein binds to HRH2 gene] (PMID 28238834)
- the compound promotes the reaction [RORA protein binds to HRK gene] (PMID 28238834)
- the compound promotes the reaction [RORA protein binds to HS1BP3 gene] (PMID 28238834)
- the compound promotes the reaction [RORA protein binds to HS2ST1 gene] (PMID 28238834)
- the compound promotes the reaction [RORA protein binds to HS3ST1 gene] (PMID 28238834)
- the compound promotes the reaction [RORA protein binds to HS3ST2 gene] (PMID 28238834)
- the compound promotes the reaction [RORA protein binds to HS3ST3A1 gene] (PMID 28238834)
- the compound promotes the reaction [RORA protein binds to HS3ST3B1 gene] (PMID 28238834)
- the compound promotes the reaction [RORA protein binds to HS3ST4 gene] (PMID 28238834)
- the compound promotes the reaction [RORA protein binds to HS3ST5 gene] (PMID 28238834)
- the compound promotes the reaction [RORA protein binds to HS6ST2 gene] (PMID 28238834)
- the compound promotes the reaction [RORA protein binds to HSD11B2 gene] (PMID 28238834)
- the compound promotes the reaction [RORA protein binds to HSD17B10 gene] (PMID 28238834)
- the compound promotes the reaction [RORA protein binds to HSD17B12 gene] (PMID 28238834)
- the compound promotes the reaction [RORA protein binds to HSD17B3 gene] (PMID 28238834)
- the compound promotes the reaction [RORA protein binds to HSD17B4 gene] (PMID 28238834)
- the compound promotes the reaction [RORA protein binds to HSD17B7 gene] (PMID 28238834)
- the compound promotes the reaction [RORA protein binds to HSD17B8 gene] (PMID 28238834)
- the compound promotes the reaction [RORA protein binds to HSD3B1 gene] (PMID 28238834)
- the compound promotes the reaction [RORA protein binds to HSDL1 gene] (PMID 28238834)
- the compound promotes the reaction [RORA protein binds to HSF2 gene] (PMID 28238834)
- the compound promotes the reaction [RORA protein binds to HSF2BP gene] (PMID 28238834)
- the compound promotes the reaction [RORA protein binds to HSFX1 gene] (PMID 28238834)
- the compound promotes the reaction [RORA protein binds to HSP90AB4P gene] (PMID 28238834)
- the compound promotes the reaction [RORA protein binds to HSPA14 gene] (PMID 28238834)
- the compound promotes the reaction [RORA protein binds to HSPA1L gene] (PMID 28238834)
- the compound promotes the reaction [RORA protein binds to HSPA5 gene] (PMID 28238834)
- the compound promotes the reaction [RORA protein binds to HSPA8 gene] (PMID 28238834)
- the compound promotes the reaction [RORA protein binds to HSPB8 gene] (PMID 28238834)
- the compound promotes the reaction [RORA protein binds to HSPG2 gene] (PMID 28238834)
- the compound promotes the reaction [RORA protein binds to HTATIP2 gene] (PMID 28238834)
- the compound promotes the reaction [RORA protein binds to HTN3 gene] (PMID 28238834)
- the compound promotes the reaction [RORA protein binds to HTR2A gene] (PMID 28238834)
- the compound promotes the reaction [RORA protein binds to HTR3A gene] (PMID 28238834)
- the compound promotes the reaction [RORA protein binds to HTR3B gene] (PMID 28238834)
- the compound promotes the reaction [RORA protein binds to HTR3C gene] (PMID 28238834)
- the compound promotes the reaction [RORA protein binds to HTR3E gene] (PMID 28238834)
- the compound promotes the reaction [RORA protein binds to HTR4 gene] (PMID 28238834)
- the compound promotes the reaction [RORA protein binds to HTRA3 gene] (PMID 28238834)
- the compound promotes the reaction [RORA protein binds to HUS1 gene] (PMID 28238834)
- the compound promotes the reaction [RORA protein binds to HUWE1 gene] (PMID 28238834)
- the compound promotes the reaction [RORA protein binds to HVCN1 gene] (PMID 28238834)
- the compound promotes the reaction [RORA protein binds to HYAL1 gene] (PMID 28238834)
- the compound promotes the reaction [RORA protein binds to HYCC1 gene] (PMID 28238834)
- the compound promotes the reaction [RORA protein binds to HYDIN gene] (PMID 28238834)
- the compound promotes the reaction [RORA protein binds to HYI gene] (PMID 28238834)
- the compound promotes the reaction [RORA protein binds to HYPK gene] (PMID 28238834)
- the compound promotes the reaction [RORA protein binds to IARS1 gene] (PMID 28238834)
- the compound promotes the reaction [RORA protein binds to IBTK gene] (PMID 28238834)
- the compound promotes the reaction [RORA protein binds to ICA1 gene] (PMID 28238834)
- the compound promotes the reaction [RORA protein binds to ICA1L gene] (PMID 28238834)
- the compound promotes the reaction [RORA protein binds to ICE2 gene] (PMID 28238834)
- the compound promotes the reaction [RORA protein binds to ICMT gene] (PMID 28238834)
- the compound promotes the reaction [RORA protein binds to ID2B gene] (PMID 28238834)
- the compound promotes the reaction [RORA protein binds to ID3 gene] (PMID 28238834)
- the compound promotes the reaction [RORA protein binds to ID4 gene] (PMID 28238834)
- the compound promotes the reaction [RORA protein binds to IDS gene] (PMID 28238834)
- the compound promotes the reaction [RORA protein binds to IER5 gene] (PMID 28238834)
- the compound promotes the reaction [RORA protein binds to IFI16 gene] (PMID 28238834)
- the compound promotes the reaction [RORA protein binds to IFI44L gene] (PMID 28238834)
- the compound promotes the reaction [RORA protein binds to IFIT1B gene] (PMID 28238834)
- the compound promotes the reaction [RORA protein binds to IFNA13 gene] (PMID 28238834)
- the compound promotes the reaction [RORA protein binds to IFNA14 gene] (PMID 28238834)
- the compound promotes the reaction [RORA protein binds to IFNA8 gene] (PMID 28238834)
- the compound promotes the reaction [RORA protein binds to IFNGR1 gene] (PMID 28238834)
- the compound promotes the reaction [RORA protein binds to IFNL2 gene] (PMID 28238834)
- the compound promotes the reaction [RORA protein binds to IFNL3 gene] (PMID 28238834)
- the compound promotes the reaction [RORA protein binds to IFNW1 gene] (PMID 28238834)
- the compound promotes the reaction [RORA protein binds to IFRG15 gene] (PMID 28238834)
- the compound promotes the reaction [RORA protein binds to IFT20 gene] (PMID 28238834)
- the compound promotes the reaction [RORA protein binds to IFT27 gene] (PMID 28238834)
- the compound promotes the reaction [RORA protein binds to IFT56 gene] (PMID 28238834)
- the compound promotes the reaction [RORA protein binds to IFT57 gene] (PMID 28238834)
- the compound promotes the reaction [RORA protein binds to IFT80 gene] (PMID 28238834)
- the compound promotes the reaction [RORA protein binds to IGBP1 gene] (PMID 28238834)
- the compound promotes the reaction [RORA protein binds to IGDCC4 gene] (PMID 28238834)
- the compound promotes the reaction [RORA protein binds to IGF1 gene] (PMID 28238834)
- the compound promotes the reaction [RORA protein binds to IGF2BP3 gene] (PMID 28238834)
- the compound promotes the reaction [RORA protein binds to IGFBP4 gene] (PMID 28238834)
- the compound promotes the reaction [RORA protein binds to IGFBP5 gene] (PMID 28238834)
- the compound promotes the reaction [RORA protein binds to IGFBP6 gene] (PMID 28238834)
- the compound promotes the reaction [RORA protein binds to IGFBPL1 gene] (PMID 28238834)
- the compound promotes the reaction [RORA protein binds to IGFL1 gene] (PMID 28238834)
- the compound promotes the reaction [RORA protein binds to IGFL2 gene] (PMID 28238834)
- the compound promotes the reaction [RORA protein binds to IGFL3 gene] (PMID 28238834)
- the compound promotes the reaction [RORA protein binds to IGFLR1 gene] (PMID 28238834)
- the compound promotes the reaction [RORA protein binds to IGH gene] (PMID 28238834)
- the compound promotes the reaction [RORA protein binds to IGHA1 gene] (PMID 28238834)
- the compound promotes the reaction [RORA protein binds to IGHG1 gene] (PMID 28238834)
- the compound promotes the reaction [RORA protein binds to IGHG4 gene] (PMID 28238834)
- the compound promotes the reaction [RORA protein binds to IGHM gene] (PMID 28238834)
- the compound promotes the reaction [RORA protein binds to IGHMBP2 gene] (PMID 28238834)
- the compound promotes the reaction [RORA protein binds to IGHV1-69 gene] (PMID 28238834)
- the compound promotes the reaction [RORA protein binds to IGHV7-81 gene] (PMID 28238834)
- the compound promotes the reaction [RORA protein binds to IGKC gene] (PMID 28238834)
- the compound promotes the reaction [RORA protein binds to IGKV1-5 gene] (PMID 28238834)
- the compound promotes the reaction [RORA protein binds to IGL gene] (PMID 28238834)
- the compound promotes the reaction [RORA protein binds to IGLJ3 gene] (PMID 28238834)
- the compound promotes the reaction [RORA protein binds to IGLV3-21 gene] (PMID 28238834)
- the compound promotes the reaction [RORA protein binds to IGLV3-25 gene] (PMID 28238834)
- the compound promotes the reaction [RORA protein binds to IGSF1 gene] (PMID 28238834)
- the compound promotes the reaction [RORA protein binds to IGSF11 gene] (PMID 28238834)
- the compound promotes the reaction [RORA protein binds to IGSF21 gene] (PMID 28238834)
- the compound promotes the reaction [RORA protein binds to IGSF3 gene] (PMID 28238834)
- the compound promotes the reaction [RORA protein binds to IGSF8 gene] (PMID 28238834)
- the compound promotes the reaction [RORA protein binds to IGSF9 gene] (PMID 28238834)
- the compound promotes the reaction [RORA protein binds to IHH gene] (PMID 28238834)
- the compound promotes the reaction [RORA protein binds to IK gene] (PMID 28238834)
- the compound promotes the reaction [RORA protein binds to IKZF1 gene] (PMID 28238834)
- the compound promotes the reaction [RORA protein binds to IKZF2 gene] (PMID 28238834)
- the compound promotes the reaction [RORA protein binds to IL11RA gene] (PMID 28238834)
- the compound promotes the reaction [RORA protein binds to IL12B gene] (PMID 28238834)
- the compound promotes the reaction [RORA protein binds to IL13RA1 gene] (PMID 28238834)
- the compound promotes the reaction [RORA protein binds to IL15 gene] (PMID 28238834)
- the compound promotes the reaction [RORA protein binds to IL15RA gene] (PMID 28238834)
- the compound promotes the reaction [RORA protein binds to IL16 gene] (PMID 28238834)
- the compound promotes the reaction [RORA protein binds to IL17D gene] (PMID 28238834)
- the compound promotes the reaction [RORA protein binds to IL17F gene] (PMID 28238834)
- the compound promotes the reaction [RORA protein binds to IL17RB gene] (PMID 28238834)
- the compound promotes the reaction [RORA protein binds to IL17RD gene] (PMID 28238834)
- the compound promotes the reaction [RORA protein binds to IL17RE gene] (PMID 28238834)
- the compound promotes the reaction [RORA protein binds to IL18R1 gene] (PMID 28238834)
- the compound promotes the reaction [RORA protein binds to IL18RAP gene] (PMID 28238834)
- the compound promotes the reaction [RORA protein binds to IL19 gene] (PMID 28238834)
- the compound promotes the reaction [RORA protein binds to IL1A gene] (PMID 28238834)
- the compound promotes the reaction [RORA protein binds to IL1B gene] (PMID 28238834)
- the compound promotes the reaction [RORA protein binds to IL1F10 gene] (PMID 28238834)
- the compound promotes the reaction [RORA protein binds to IL1R2 gene] (PMID 28238834)
- the compound promotes the reaction [RORA protein binds to IL1RAP gene] (PMID 28238834)
- the compound promotes the reaction [RORA protein binds to IL1RAPL2 gene] (PMID 28238834)
- the compound promotes the reaction [RORA protein binds to IL1RL1 gene] (PMID 28238834)
- the compound promotes the reaction [RORA protein binds to IL1RL2 gene] (PMID 28238834)
- the compound promotes the reaction [RORA protein binds to IL20RA gene] (PMID 28238834)
- the compound promotes the reaction [RORA protein binds to IL20RB gene] (PMID 28238834)
- the compound promotes the reaction [RORA protein binds to IL21 gene] (PMID 28238834)
- the compound promotes the reaction [RORA protein binds to IL29 gene] (PMID 28238834)
- the compound promotes the reaction [RORA protein binds to IL2RA gene] (PMID 28238834)
- the compound promotes the reaction [RORA protein binds to IL31 gene] (PMID 28238834)
- the compound promotes the reaction [RORA protein binds to IL36A gene] (PMID 28238834)
- the compound promotes the reaction [RORA protein binds to IL36B gene] (PMID 28238834)
- the compound promotes the reaction [RORA protein binds to IL36G gene] (PMID 28238834)
- the compound promotes the reaction [RORA protein binds to IL37 gene] (PMID 28238834)
- the compound promotes the reaction [RORA protein binds to IL3RA gene] (PMID 28238834)
- the compound promotes the reaction [RORA protein binds to IL4R gene] (PMID 28238834)
- the compound promotes the reaction [RORA protein binds to IL6 gene] (PMID 28238834)
- the compound promotes the reaction [RORA protein binds to IL6ST gene] (PMID 28238834)
- the compound promotes the reaction [RORA protein binds to IL7 gene] (PMID 28238834)
- the compound promotes the reaction [RORA protein binds to IL7R gene] (PMID 28238834)
- the compound promotes the reaction [RORA protein binds to IL9R gene] (PMID 28238834)
- the compound promotes the reaction [RORA protein binds to ILF2 gene] (PMID 28238834)
- the compound promotes the reaction [RORA protein binds to ILF3 gene] (PMID 28238834)
- the compound promotes the reaction [RORA protein binds to ILK gene] (PMID 28238834)
- the compound promotes the reaction [RORA protein binds to ILKAP gene] (PMID 28238834)
- the compound promotes the reaction [RORA protein binds to IMMP2L gene] (PMID 28238834)
- the compound promotes the reaction [RORA protein binds to IMP3 gene] (PMID 28238834)
- the compound promotes the reaction [RORA protein binds to IMPACT gene] (PMID 28238834)
- the compound promotes the reaction [RORA protein binds to IMPAD1 gene] (PMID 28238834)
- the compound promotes the reaction [RORA protein binds to IMPDH1 gene] (PMID 28238834)
- the compound promotes the reaction [RORA protein binds to IMPG1 gene] (PMID 28238834)
- the compound promotes the reaction [RORA protein binds to INA gene] (PMID 28238834)
- the compound promotes the reaction [RORA protein binds to ING3 gene] (PMID 28238834)
- the compound promotes the reaction [RORA protein binds to ING4 gene] (PMID 28238834)
- the compound promotes the reaction [RORA protein binds to ING5 gene] (PMID 28238834)
- the compound promotes the reaction [RORA protein binds to INHA gene] (PMID 28238834)
- the compound promotes the reaction [RORA protein binds to INHBA gene] (PMID 28238834)
- the compound promotes the reaction [RORA protein binds to INHBC gene] (PMID 28238834)
- the compound promotes the reaction [RORA protein binds to INO80 gene] (PMID 28238834)
- the compound promotes the reaction [RORA protein binds to INO80E gene] (PMID 28238834)
- the compound promotes the reaction [RORA protein binds to INPP1 gene] (PMID 28238834)
- the compound promotes the reaction [RORA protein binds to INPP4A gene] (PMID 28238834)
- the compound promotes the reaction [RORA protein binds to INPP4B gene] (PMID 28238834)
- the compound promotes the reaction [RORA protein binds to INPP5E gene] (PMID 28238834)
- the compound promotes the reaction [RORA protein binds to INSL5 gene] (PMID 28238834)
- the compound promotes the reaction [RORA protein binds to INSL6 gene] (PMID 28238834)
- the compound promotes the reaction [RORA protein binds to INSM2 gene] (PMID 28238834)
- the compound promotes the reaction [RORA protein binds to INTS10 gene] (PMID 28238834)
- the compound promotes the reaction [RORA protein binds to INTS12 gene] (PMID 28238834)
- the compound promotes the reaction [RORA protein binds to INTS2 gene] (PMID 28238834)
- the compound promotes the reaction [RORA protein binds to INTS4 gene] (PMID 28238834)
- the compound promotes the reaction [RORA protein binds to IPMK gene] (PMID 28238834)
- the compound promotes the reaction [RORA protein binds to IPO13 gene] (PMID 28238834)
- the compound promotes the reaction [RORA protein binds to IPO7 gene] (PMID 28238834)
- the compound promotes the reaction [RORA protein binds to IPO8 gene] (PMID 28238834)
- the compound promotes the reaction [RORA protein binds to IPO9 gene] (PMID 28238834)
- the compound promotes the reaction [RORA protein binds to IPP gene] (PMID 28238834)
- the compound promotes the reaction [RORA protein binds to IQCH gene] (PMID 28238834)
- the compound promotes the reaction [RORA protein binds to IQGAP1 gene] (PMID 28238834)
- the compound promotes the reaction [RORA protein binds to IQSEC2 gene] (PMID 28238834)
- the compound promotes the reaction [RORA protein binds to IQSEC3 gene] (PMID 28238834)
- the compound promotes the reaction [RORA protein binds to IRAK1 gene] (PMID 28238834)
- the compound promotes the reaction [RORA protein binds to IRAK1BP1 gene] (PMID 28238834)
- the compound promotes the reaction [RORA protein binds to IRF1 gene] (PMID 28238834)
- the compound promotes the reaction [RORA protein binds to IRF2 gene] (PMID 28238834)
- the compound promotes the reaction [RORA protein binds to IRF4 gene] (PMID 28238834)
- the compound promotes the reaction [RORA protein binds to IRF5 gene] (PMID 28238834)
- the compound promotes the reaction [RORA protein binds to IRF8 gene] (PMID 28238834)
- the compound promotes the reaction [RORA protein binds to IRF9 gene] (PMID 28238834)
- the compound promotes the reaction [RORA protein binds to IRGQ gene] (PMID 28238834)
- the compound promotes the reaction [RORA protein binds to IRS4 gene] (PMID 28238834)
- the compound promotes the reaction [RORA protein binds to IRX1 gene] (PMID 28238834)
- the compound promotes the reaction [RORA protein binds to ISCA1 gene] (PMID 28238834)
- the compound promotes the reaction [RORA protein binds to ISCA2 gene] (PMID 28238834)
- the compound promotes the reaction [RORA protein binds to ISG20L2 gene] (PMID 28238834)
- the compound promotes the reaction [RORA protein binds to ISL2 gene] (PMID 28238834)
- the compound promotes the reaction [RORA protein binds to ISLR gene] (PMID 28238834)
- the compound promotes the reaction [RORA protein binds to ISOC1 gene] (PMID 28238834)
- the compound promotes the reaction [RORA protein binds to ISX gene] (PMID 28238834)
- the compound promotes the reaction [RORA protein binds to ITFG2 gene] (PMID 28238834)
- the compound promotes the reaction [RORA protein binds to ITGA11 gene] (PMID 28238834)
- the compound promotes the reaction [RORA protein binds to ITGA2 gene] (PMID 28238834)
- the compound promotes the reaction [RORA protein binds to ITGA3 gene] (PMID 28238834)
- the compound promotes the reaction [RORA protein binds to ITGA4 gene] (PMID 28238834)
- the compound promotes the reaction [RORA protein binds to ITGA5 gene] (PMID 28238834)
- the compound promotes the reaction [RORA protein binds to ITGAV gene] (PMID 28238834)
- the compound promotes the reaction [RORA protein binds to ITGAX gene] (PMID 28238834)
- the compound promotes the reaction [RORA protein binds to ITGB1 gene] (PMID 28238834)

Compound: CGP 52608 (MeSH C092451)
